Organism: Escherichia coli K-12 MG1655
Source: ECMDB

Proteins
2,3-bisphosphoglycerate-independent phosphoglycerate mutase (gpmI, b3612, P37689); Aerobic C4-dicarboxylate transport protein (dctA, b3528, P0A830); Anaerobic C4-dicarboxylate transporter dcuA (dcuA, b4138, P0ABN5); Anaerobic C4-dicarboxylate transporter dcuB (dcuB, Z5725, P0ABP1); Anaerobic C4-dicarboxylate transporter dcuC (dcuC, Z0766, P0ABP4); Enolase (eno, b2779, P0A6P9); Fructose-1,6-bisphosphatase class 1 (fbp, b4232, P0A993); Fructose-1,6-bisphosphatase class 2 (glpX, b3925, P0A9C9); Fructose-bisphosphate aldolase class 1 (fbaB, b2097, P0A991); Fructose-bisphosphate aldolase class 2 (fbaA, b2925, P0AB71); Glucose-6-phosphate isomerase (pgi, b4025, P0A6T1); Glyceraldehyde-3-phosphate dehydrogenase A (gapA, b1779, P0A9B2); NAD-dependent malic enzyme (sfcA, b1479, P26616); NADP-dependent malic enzyme (maeB, b2463, P76558); Phosphatase ybhA (ybhA, b0766, P21829); Phosphoenolpyruvate carboxykinase [ATP] (pckA, b3403, P22259); Phosphoenolpyruvate synthase (ppsA, b1702, P23538); Phosphoglycerate kinase (pgk, b2926, P0A799); Triosephosphate isomerase (tpiA, b3919, P0A858); Uncharacterized protein yggF (yggF, b2930, P21437)

Metabolites
2-Phosphoglyceric acid; 3-Phosphoglycerate; ADP; Adenosine monophosphate; Adenosine triphosphate; Carbon dioxide; D-Glyceraldehyde 3-phosphate; D-tagatofuranose 6-phosphate; Dihydroxyacetone phosphate; Fructose 1,6-bisphosphate; Glyceric acid 1,3-biphosphate; Hydrogen ion; L-Malic acid; NAD; NADH; NADP; NADPH; Oxalacetic acid; Phosphate; Phosphoenolpyruvic acid; Pyruvic acid; Succinic acid; Water

Reactions of these enzymes among the pathway's metabolites
1. L-Malic acid + NAD => Carbon dioxide + NADH + Pyruvic acid; enzyme: NAD-dependent malic enzyme (sfcA)
2. Water + Adenosine triphosphate + Pyruvic acid => Adenosine monophosphate + Phosphate + 2 Hydrogen Ion + Phosphoenolpyruvic acid; enzyme: Phosphoenolpyruvate synthase (ppsA)
3. Phosphoenolpyruvic acid => Water + 2-Phosphoglyceric acid; enzyme: Enolase (eno)
4. 2-Phosphoglyceric acid <=> Water + Phosphoenolpyruvic acid; enzyme: Enolase (eno)
5. Phosphoenolpyruvic acid + Adenosine monophosphate + Phosphate + 2 Hydrogen Ion => Adenosine triphosphate + Water + Pyruvic acid; enzyme: Phosphoenolpyruvate synthase (ppsA)
6. L-Malic acid + NADP => Carbon dioxide + NADPH + Pyruvic acid; enzyme: NADP-dependent malic enzyme (maeB)
7. Oxalacetic acid + Adenosine triphosphate => Adenosine diphosphate + Carbon dioxide + Phosphoenolpyruvic acid; enzyme: Phosphoenolpyruvate carboxykinase [ATP] (pckA)
8. Fructose 1,6-bisphosphate + Water => Phosphate + D-tagatofuranose 6-phosphate; enzyme: Fructose-1,6-bisphosphatase class 1 (fbp), Fructose-1,6-bisphosphatase class 2 (glpX), Phosphatase ybhA (ybhA), Uncharacterized protein yggF (yggF)
9. Fructose 1,6-bisphosphate <=> D-Glyceraldehyde 3-phosphate + Dihydroxyacetone phosphate; enzyme: Fructose-bisphosphate aldolase class 1 (fbaB), Fructose-bisphosphate aldolase class 2 (fbaA)
10. D-Glyceraldehyde 3-phosphate + Dihydroxyacetone phosphate => Fructose 1,6-bisphosphate; enzyme: Fructose-bisphosphate aldolase class 1 (fbaB), Fructose-bisphosphate aldolase class 2 (fbaA)
11. D-Glyceraldehyde 3-phosphate + NAD + Phosphate => Glyceric acid 1,3-biphosphate + NADH + Hydrogen ion; enzyme: Glyceraldehyde-3-phosphate dehydrogenase A (gapA)
12. Glyceric acid 1,3-biphosphate + NADH + Hydrogen ion => NAD + Phosphate + D-Glyceraldehyde 3-phosphate; enzyme: Glyceraldehyde-3-phosphate dehydrogenase A (gapA)
13. D-Glyceraldehyde 3-phosphate <=> Dihydroxyacetone phosphate; enzyme: Triosephosphate isomerase (tpiA)

Pathway: Gluconeogenesis from L-malic acid (PW000819)